PPP6C (protein phosphatase 6 catalytic subunit)
Homo sapiens, DEPOD

Protein substrates and sites (5):
- AURKA (aurora kinase A): (in vitro); PMID 21187329
- H2AX (H2A.X variant histone): Ser-140 KATQAsQEY-- (in vivo); PMID 20065038
- MBP (myelin basic protein): (in vitro); PMID 16895907
- PRKDC (protein kinase, DNA-activated, catalytic subunit): (in vivo); PMID 19198648
- MAP3K7 (mitogen-activated protein kinase kinase kinase 7): Thr-187 IQTHMtNNKGS (in vivo); PMID 17079228
